Organism: Homo sapiens

Regulation collected from pathway and interaction resources:
FOXP3 (Forkhead box protein P3) regulates transcription of [this gene product] [HTRIdb; PMID 20554955]

Target: EVPLL
Identifier: A8MZ36
Protein name: Envoplakin-like protein